FASN inhibition blocks metabolic and signal transduction pathways vital to cancer cell growth, proliferation, and survival
Inhibition of de novo Palmitate Synthesis by Fatty Acid Synthase Induces Apoptosis in Tumor Cells by Remodeling Cell Membranes, Inhibiting Signaling Pathways, and Reprogramming Gene Expression. Richard Ventura, et al. EBioMedicine. 2015 Aug;2(8):808-824. PMC4563160, F8

FASN inhibition blocks metabolic and signal transduction pathways vital to cancer cell growth, proliferation, and survival. FASN inhibition results in inhibition of Akt and S6 phosphorylation in the AKT–mTOR signal transduction pathway. In the Wnt–β-catenin pathway, FASN inhibition results in the inhibition of Lrp6 and β-catenin phosphorylation as well as the expression of TCF promoter-driven genes such as c-Myc. FASN inhibition impairs the plasma membrane localization of palmitoylated and other lipid-raft-associated proteins such as N-Ras. Our data fit a model whereby the disruption of lipid rafts and mislocalization of membrane-associated proteins can drive inhibition of signaling through cellular growth and survival pathways such as AKT–mTOR and Wnt–β-catenin. Signal transduction through molecules such as K-Ras or pathways such as AKT–mTOR is tightly linked with tumor cell metabolism of glucose and glutamine as well as lipid biosynthesis.

Automatic matches of the figure's words to Homo sapiens gene names (unchecked): MTOR, CTNNB1, FASN, RPS6, MYC, LRP6
